SBML model, repository ICB-DCM/solverstudy: raia2

Organism: Homo sapiens

Compartments: cell (size 100) BTO:0001518, GO:0005623

Species
- CD274mRNA: initial 0; UniProt P20963 CD247; KEGG C00046; CHEBI:33699
- IL13: initial 0; fixed; GO:0005144; UniProt P35225 IL13
- IL13_Rec: initial 0; UniProt P78552 IL13RA1; UniProt P24394 IL4R; GO:0016516; UniProt P35225 IL13; UniProt P29597 TYK2
- JAK2: initial 24; UniProt O60674 JAK2
- Rec: initial 1.8; GO:0019973; UniProt P24394 IL4R; UniProt P78552 IL13RA1; UniProt P29597 TYK2; GO:0016516
- Rec_i: initial 118.598; GO:0031623; UniProt P78552 IL13RA1; UniProt P24394 IL4R; GO:0016516; UniProt P29597 TYK2
- SHP1: initial 9.4; UniProt P29350 PTPN6
- STAT5: initial 209; UniProt P42229 STAT5A; UniProt P51692 STAT5B
- pJAK2: initial 0; KEGG C00562; UniProt O60674 JAK2
- pSTAT5: initial 0; KEGG C00562; UniProt P51692 STAT5B; UniProt P42229 STAT5A
- p_IL13_Rec: initial 0; UniProt P24394 IL4R; UniProt P78552 IL13RA1; KEGG C00562; GO:0016516; UniProt P35225 IL13; UniProt P29597 TYK2
- p_IL13_Rec_i: initial 0; GO:0031623; UniProt P35225 IL13; UniProt P29597 TYK2; UniProt P24394 IL4R; UniProt P78552 IL13RA1; GO:0016516

Reactions
1. reaction_1 (non-covalent binding): Rec => IL13_Rec
   modifier: IL13 (raises the rate)
   rate = Kon_IL13Rec * IL13 * Rec * cell
2. reaction_10 (phosphorylation): STAT5 => pSTAT5
   modifier: pJAK2 (raises the rate)
   rate = STAT5_phosphorylation * STAT5 * pJAK2 * cell
3. reaction_11 (dephosphorylation): pSTAT5 => STAT5
   modifier: SHP1 (raises the rate)
   rate = pSTAT5_dephosphorylation * pSTAT5 * SHP1 * cell
4. reaction_12 (transcription): (nothing) => CD274mRNA
   modifier: pSTAT5 (raises the rate)
   rate = pSTAT5 * CD274mRNA_production * cell
5. reaction_2 (transport): Rec => Rec_i
   rate = Rec_intern * Rec * cell
6. reaction_3 (transport): Rec_i => Rec
   rate = Rec_recycle * Rec_i * cell
7. reaction_4 (phosphorylation): IL13_Rec => p_IL13_Rec
   modifier: pJAK2 (raises the rate)
   rate = Rec_phosphorylation * IL13_Rec * pJAK2 * cell
8. reaction_5 (phosphorylation): JAK2 => pJAK2
   modifier: IL13_Rec (raises the rate)
   rate = JAK2_phosphorylation * JAK2 * IL13_Rec * cell
9. reaction_6 (phosphorylation): JAK2 => pJAK2
   modifier: p_IL13_Rec (raises the rate)
   rate = JAK2_phosphorylation * JAK2 * p_IL13_Rec * cell
10. reaction_7 (transport): p_IL13_Rec => p_IL13_Rec_i
   rate = pRec_intern * p_IL13_Rec * cell
11. reaction_8 (degradation): p_IL13_Rec_i => (nothing)
   rate = pRec_degradation * p_IL13_Rec_i * cell
12. reaction_9 (dephosphorylation): pJAK2 => JAK2
   modifier: SHP1 (raises the rate)
   rate = pJAK2_dephosphorylation * pJAK2 * SHP1 * cell

Rules and equations
- IL13 = 3.776 * IL13stimulation

Parameters
CD274mRNA_production = 0.0115928; IL13stimulation = 1 ng per ml; JAK2_phosphorylation = 0.300019; Kon_IL13Rec = 0.00174087; Rec_intern = 0.259686; Rec_phosphorylation = 9.07541; Rec_recycle = 0.0039243; STAT5_phosphorylation = 0.00426767; pJAK2_dephosphorylation = 0.0981611; pRec_degradation = 0.417538; pRec_intern = 0.324132; pSTAT5_dephosphorylation = 0.0116389